Pathway figure: Isoprenoids, Small GTPases and Alzheimer’s Disease
Paper: Isoprenoids, Small GTPases and Alzheimer’s Disease. Gero P. Hooff, et al. Biochim Biophys Acta. 2010 Aug;1801(8):896-905. PMC2886181, F1

Caption: The mevalonate- (MVA-) pathway is a crucial metabolic pathway in almost all eukaryotic cells, which converts mevalonate into cholesterol. It is most recognized for the biosynthesis of cholesterol, while it provides the cell with further indispensable substrates, such as squalene and the isoprenoids farnesyl- (FPP) and geranylgeranylpyrophosphate (GGPP). Initial steps of the MVA-isoprenoid pathway involve the synthesis of 3-hydroxy-3-methylglutaryl- coenzyme A (HMG-CoA) from acetyl-CoA by acetoacetyl-CoA. Subsequently, the HMG-CoA reductase forms mevalonate. Subsequently, isopentenyl pyrophosphate (IPP) is formed, which equilibrates with its isomer dimethylallyl pyrophosphate (DMAPP). IPP or DMAPP then undergo subsequent condensation reactions to produce GPP, FPP and GGPP. The synthesis of GPP and FPP is catalyzed by the farnesylpyrophosphate synthase (FPPS) and the geranylgeranylpyrophosphate synthase (GGPPS), respectively. FPP and GGPP are substrates for post-translational prenylation of the small GTPases by the farnesyltransferase (FTase) and the geranylgeranyltransferases (GGTase), respectively. In general, prenylation of these proteins assists in proper localization in internal cell membranes as well as in their correct function. After isoprenylation, the CaaX motif containing proteins undergo two further sequential enzymatic reactions. Upon the enzymatic attachment of the isoprenoid, the diphosphate is cleaved off and endoproteases remove the terminal three amino acids (-aaX). Upon cleavage of the terminal tripepetide, the remaining prenylated cysteine residue undergoes carboxymethylation by a methyl group, delivered from S-adenosyl methionine. The enzymatic conversion is catalyzed by the isoprenylcysteine carboxyl methyltransferase (Icmt). Moreover, FPP and GGPP serve as precursors for longer chain isoprenoids like dolichol or ubiquinone. FPP is the branching point of the pathway leading to squalene catalyzed by the farnesyldiphosphate farnesyltransferase (FDFT). Two subsequent enzymatic reactions result in the production of lanosterol, which basically represents the structure of all steroids. Subsequent reactions lead to production of desmosterol and 7-dehydrocholesterol and finally to cholesterol.
